Category: Meckel-Gruber syndrome
Organism: Homo sapiens
Source: DisGeNet, disease

Members (15):
- B9D1, B9D2, CC2D2A, CEP290, CEP55, CSPP1, MKS1, RPGRIP1, RPGRIP1L, TCTN2, TMEM107, TMEM216, TMEM231, TMEM67, WDPCP